Enzyme: gentamicin X2 methyltransferase
EC 2.1.1.390
Class: Transferases > Transferring one-carbon groups > Methyltransferases
Systematic name: S-adenosyl-L-methionine:gentamicin X2 C6'-methyltransferase
Also called: genK (gene name); gntK (gene name); gentamicin C-methyltransferase (ambiguous)

[Reaction]
gentamicin X2 + 2 S-adenosyl-L-methionine + reduced acceptor = geneticin + 5'-deoxyadenosine + L-methionine + S-adenosyl-L-homocysteine + oxidized acceptor (overall reaction)
(1a) S-adenosyl-L-methionine + cob(I)alamin = S-adenosyl-L-homocysteine + methylcob(III)alamin
(1b) methylcob(III)alamin + gentamicin X2 + S-adenosyl-L-methionine = cob(III)alamin + geneticin + 5'-deoxyadenosine + L-methionine
(1c) cob(III)alamin + reduced acceptor = cob(I)alamin + oxidized acceptor

[Reactions in KEGG]
S-Adenosyl-L-methionine + Cob(I)alamin <=> S-Adenosyl-L-homocysteine + Methylcobalamin (R13182)
Vitamin B12 + Reduced acceptor <=> Cob(I)alamin + Acceptor (R13183)
Gentamicin X2 + 2 S-Adenosyl-L-methionine + Reduced acceptor <=> Antibiotic G-418 + 5'-Deoxyadenosine + L-Methionine + S-Adenosyl-L-homocysteine + Acceptor (R13180)
Methylcobalamin + Gentamicin X2 + S-Adenosyl-L-methionine <=> Vitamin B12 + Antibiotic G-418 + 5'-Deoxyadenosine + L-Methionine (R11294)

[Substrates]
gentamicin X2; S-adenosyl-L-methionine; reduced acceptor; cob(I)alamin; methylcob(III)alamin; cob(III)alamin

[Products]
geneticin; 5'-deoxyadenosine; L-methionine; S-adenosyl-L-homocysteine; oxidized acceptor; methylcob(III)alamin; cob(III)alamin; cob(I)alamin

[Pathways]
Neomycin, kanamycin and gentamicin biosynthesis (map00524)
Biosynthesis of secondary metabolites (map01110)

[Comment]
The enzyme, isolated from the bacterium Micromonospora echinospora, has a single [4Fe-4S] cluster per monomer. It is a radical S-adenosyl-L-methionine (SAM) enzyme with a methylcob(III)alamin cofactor. The enzyme uses two molecues of SAM for the reaction. One molecule forms a 5'-deoxyadenosyl radical, while the other is used to methylate the cobalamin cofactor. It catalyses methylation of the 6'-carbon of gentamicin X2 (GenX2) to produce genetricin (G418) during the biosynthesis of gentamicins. The 6'-pro-R-hydrogen atom of GenX2 is stereoselectively abstracted by the 5'-deoxyadenosyl radical and methylation occurs with retention of configuration at C6'. The regeneration of cob(I)alamin from cob(III)alamin is carried out with an as yet unidentified electron donor.

[Orthologs]
gentamicin X2 methyltransferase (genK, gacD, K20594)

[History]
EC 2.1.1.390 created 2023

[References]
Kim JY et al. Gene inactivation study of gntE reveals its role in the first step of pseudotrisaccharide modifications in gentamicin biosynthesis. Biochem Biophys Res Commun 372:730-4 (2008) PMID:18533111
Hong W and Yan L. Identification of gntK, a gene required for the methylation of purpurosamine C-6' in gentamicin biosynthesis. J Gen Appl Microbiol 58:349-56 (2012) PMID:23149679
Kim HJ et al. GenK-catalyzed C-6' methylation in the biosynthesis of gentamicin: isolation and characterization of a cobalamin-dependent radical SAM enzyme. J Am Chem Soc 135:8093-6 (2013) PMID:23679096
Kim HJ et al. Reaction Catalyzed by GenK, a Cobalamin-Dependent Radical S-Adenosyl-l-methionine Methyltransferase in the Biosynthetic Pathway of Gentamicin, Proceeds with Retention of Configuration. J Am Chem Soc 139:16084-16087 (2017) PMID:29091410
